# Paraoxon + H2O <=> Diethylphosphoric acid + 4-Nitrophenol
KEGG reaction R05548

Equation:
Paraoxon + H2O <=> Diethylphosphoric acid + 4-Nitrophenol

Compounds:
  H2O (C00001, H2O)
  4-Nitrophenol (C00870, C6H5NO3)
  Paraoxon (C06606, C10H14NO6P)
  Diethylphosphoric acid (C06608, C4H11O4P)

Substrate-product pairs:
  4-Nitrophenol / Paraoxon (RC00151)
  Paraoxon / Diethylphosphoric acid (RC01282)

Pathways:
  Aminobenzoate degradation (map00627)
  Microbial metabolism in diverse environments (map01120)

Enzymes:
  aryldialkylphosphatase (EC 3.1.8.1)

Cross-references:
  RHEA: 18056
